Organism: Homo sapiens
Modification: phosphorylation

Substrates and sites (the sources may list a subunit or partner of the modifying enzyme):
ACD: Ser169 [PhosphoSite, SIGNOR; PMID 27396482]
BSG: Ser252 [PhosphoSite]; Ser368 [SIGNOR; PMID 31016558]
CDK7: Ser161 [HPRD, PhosphoSite, phosphoELM]
DDR1: Ser788 [PhosphoSite]; Ser794 [PhosphoSite, phosphoELM]
EML4: Ser144 [PhosphoSite, REACH, SIGNOR, Sparser; PMID 31409757]; Ser146 [REACH, SIGNOR, Sparser; PMID 31409757]
FOXJ2: Thr23 [REACH, SIGNOR, Sparser; PMID 27899381]; Ser254 [REACH, SIGNOR, Sparser; PMID 27899381]
GRIN1: Ser890 [PhosphoSite]; Ser911 [HPRD, PhosphoSite, phosphoELM]
HSPA1A: Thr66 [PhosphoSite, SIGNOR; PMID 30108182]
KIF11: Ser1033 [PhosphoSite, REACH, RLIMS-P, SIGNOR, Sparser, dbPTM; PMID 19001501, 22472437, 24152731, 24282781, 26615533, 27240320, 29250521, 33397492, 19007248]
KIF20A: Ser240 [PhosphoSite]; Ser244 [PhosphoSite, REACH, SIGNOR; PMID 28630147]; Ser683 [PhosphoSite]; Ser754 [PhosphoSite]; Ser883 [PhosphoSite]
NUP98: Ser591 [HPRD, PhosphoSite, phosphoELM]; Ser608 [SIGNOR, Sparser; PMID 25247763, 21335236]; Ser822 [HPRD, PhosphoSite, phosphoELM]; Ser839 [SIGNOR; PMID 21335236]
PSMD2: Ser361 [PhosphoSite, SIGNOR; PMID 31843888]
RBL2: Ser659 [PhosphoSite, phosphoELM]
RPS6KB1: Ser53 [KEA, PhosphoSite, SIGNOR, phosphoELM; PMID 12023960]; Ser394 [KEA; PMID 12023960]; Ser398 [KEA; PMID 12023960]; Ser403 [KEA, PhosphoSite, SIGNOR, phosphoELM; PMID 12023960]; Thr412 [HPRD, KEA, PhosphoSite, REACH, phosphoELM; PMID 11516946, 12023960, 25093993]
SGK1: Ser377 [HPRD, KEA, PhosphoSite, SIGNOR, phosphoELM; PMID 12023960]; Ser422 [HPRD, KEA, PhosphoNetworks, PhosphoSite, SIGNOR, phosphoELM; PMID 10191262, 12023960]; Ser472 [HPRD, PhosphoSite, phosphoELM]; Ser517 [HPRD, PhosphoSite, phosphoELM]
STAT3: Tyr705 [PhosphoSite, REACH, SIGNOR; PMID 32487755, 20595392]; Ser727 [PhosphoSite, SIGNOR; PMID 20595392]

Enzyme: NEK6
Protein name: Serine/threonine-protein kinase Nek6